Organism: Leptospira interrogans serogroup Icterohaemorrhagiae serovar copenhageni (strain Fiocruz L1-130)

Sub-pathway: D-glyceraldehyde 3-phosphate and glycerone phosphate from D-glucose
Step 2 of 4: Glucose-6-phosphate isomerase, gene pgi (LIC_13105), UniProt Q72MT7, EC 5.3.1.9
  alpha-D-glucose 6-phosphate = beta-D-fructose 6-phosphate [RHEA:11816]
  Location: Cytoplasm
  Function: Catalyzes the reversible isomerization of glucose-6-phosphate to fructose-6-phosphate.
  Evidence for the pathway: by sequence model

Sub-pathway: D-glyceraldehyde 3-phosphate from glycerone phosphate
Step 1 of 1: Triosephosphate isomerase, gene tpiA (LIC_12094), UniProt Q72QL9, EC 5.3.1.1
  D-glyceraldehyde 3-phosphate = dihydroxyacetone phosphate [RHEA:18585]
  Location: Cytoplasm
  Function: Involved in the gluconeogenesis. Catalyzes stereospecifically the conversion of dihydroxyacetone phosphate (DHAP) to D-glyceraldehyde-3-phosphate (G3P).
  Evidence for the pathway: by sequence model

Sub-pathway: pyruvate from D-glyceraldehyde 3-phosphate
Step 2 of 5: Phosphoglycerate kinase, gene pgk (LIC_12091), UniProt P62414, EC 2.7.2.3
  (2R)-3-phosphoglycerate + ATP = (2R)-3-phospho-glyceroyl phosphate + ADP [RHEA:14801]
  Location: Cytoplasm
  Evidence for the pathway: by sequence model
Step 3 of 5: Probable 2,3-bisphosphoglycerate-independent phosphoglycerate mutase, gene gpmI (LIC_10383), UniProt Q72VB8, EC 5.4.2.12
  (2R)-2-phosphoglycerate = (2R)-3-phosphoglycerate [RHEA:15901]
  Cofactors: Mn(2+)
  Function: Catalyzes the interconversion of 2-phosphoglycerate and 3-phosphoglycerate.
  Evidence for the pathway: by similarity
Step 4 of 5: Enolase, gene eno (LIC_11954), UniProt Q72QZ8, EC 4.2.1.11
  (2R)-2-phosphoglycerate = phosphoenolpyruvate + H2O [RHEA:10164]
  Cofactors: Mg(2+)
  Location: Cytoplasm. Secreted. Cell surface
  Function: Catalyzes the reversible conversion of 2-phosphoglycerate (2-PG) into phosphoenolpyruvate (PEP). It is essential for the degradation of carbohydrates via glycolysis.
  Evidence for the pathway: by sequence model

Pathway: glycolysis (carbohydrate degradation) in Leptospira interrogans serogroup Icterohaemorrhagiae serovar copenhageni (strain Fiocruz L1-130).
